Lilrb4a PMID14557414 15827966 28883820 23431396 17761953 18792399 19966208
Organism: Mus musculus
Type: Gene Ontology causal activity model
Gene products: Lilrb4a

Activities:
1. activity of Lilrb4a [mutant phenotype: PMID 14557414]
   is causally upstream of or within blood coagulation [mutant phenotype: PMID 14557414]
2. activity of Lilrb4a [mutant phenotype: PMID 14557414, PMID 23431396]
   is causally upstream of or within response to lipopolysaccharide [mutant phenotype: PMID 14557414, PMID 23431396]
3. activity of Lilrb4a [mutant phenotype: PMID 15827966]
   is causally upstream of or within chemokine production [mutant phenotype: PMID 15827966]
4. activity of Lilrb4a [mutant phenotype: PMID 14557414]
   is causally upstream of or within response to wounding [mutant phenotype: PMID 14557414]
5. activity of Lilrb4a [mutant phenotype: PMID 28883820]
   is causally upstream of or within response to other organism [mutant phenotype: PMID 28883820]
6. activity of Lilrb4a [mutant phenotype: PMID 14557414]
   is causally upstream of or within cellular response to lipopolysaccharide [mutant phenotype: PMID 14557414]
7. activity of Lilrb4a [mutant phenotype: PMID 18792399]
   is causally upstream of or within CD8-positive, alpha-beta T cell proliferation [mutant phenotype: PMID 18792399]
8. activity of Lilrb4a [mutant phenotype: PMID 18792399]
   is causally upstream of or within CD4-positive, alpha-beta T cell proliferation [mutant phenotype: PMID 18792399]
9. activity of Lilrb4a [mutant phenotype: PMID 19966208]
   is causally upstream of or within inflammatory response to antigenic stimulus [mutant phenotype: PMID 19966208]
10. activity of Lilrb4a [mutant phenotype: PMID 19966208]
   is causally upstream of or within type 2 immune response [mutant phenotype: PMID 19966208]
11. activity of Lilrb4a [mutant phenotype: PMID 17761953, PMID 23431396]
   is causally upstream of or within inflammatory response [mutant phenotype: PMID 17761953, PMID 23431396]
12. activity of Lilrb4a [mutant phenotype: PMID 17761953]
   is causally upstream of or within response to nematode [mutant phenotype: PMID 17761953]
13. activity of Lilrb4a [mutant phenotype: PMID 15827966]
   is causally upstream of or within cytokine production [mutant phenotype: PMID 15827966]
14. activity of Lilrb4a [mutant phenotype: PMID 15827966]
   is causally upstream of or within neutrophil homeostasis [mutant phenotype: PMID 15827966]
Other statements:
- Lilrb4a
- Lilrb4a (active in external side of plasma membrane) [direct assay: PMID 14557414]
- external side of plasma membrane
- molecular_function
- response to lipopolysaccharide